slc8a4a (ZFIN:ZDB-GENE-060110-2)
Organism: Danio rerio
Type: Gene Ontology causal activity model

Annotated activities:
- slc8a4a has calcium:sodium antiporter activity [PMID 18971388]
- slc8a4a acts causally upstream of or within determination of left/right symmetry [PMID 17442698]
- slc8a4a acts causally upstream of or within calcium ion transport [PMID 15741504]
- slc8a4a acts causally upstream of or within heart looping [PMID 17442698]
- slc8a4a acts causally upstream of or within skeletal muscle tissue development [PMID 23097043]
- slc8a4a acts causally upstream of or within regulation of cytosolic calcium ion concentration [PMID 17442698]
- slc8a4a acts causally upstream of or within fluid transport [PMID 17442698]
- slc8a4a acts causally upstream of or within heart contraction [PMID 23097043]
Other statements:
- slc8a4a (located in membrane) [PMID 15741504]